MNXR169555: reaction in the MetaNetX namespace

Reaction: 2 reduced [adrenodoxin] (MNXM1091352) + 18-hydroxycorticosterone (MNXM1519) + O2 (MNXM735438) = 2 oxidized [adrenodoxin] (MNXM1091353) + aldosterone (MNXM728835) + 2 H2O (WATER)
Not balanced or not checked.
Compounds:
- reduced [adrenodoxin] (MNXM1091352; rheaG:9998)
- 18-hydroxycorticosterone (MNXM1519; chebi:16485), C21H30O5, charge 0, SMILES C[C@]12CCC(=O)C=C1CC[C@@H]1[C@@H]2[C@@H](O)C[C@]2(CO)[C@@H](C(=O)CO)CC[C@@H]12
- O2 (MNXM735438; chebi:15379), O2, charge 0, SMILES O=O
- oxidized [adrenodoxin] (MNXM1091353; rheaG:9999)
- aldosterone (MNXM728835; chebi:27584), C21H28O5, charge 0, SMILES C[C@]12CCC(=O)C=C1CC[C@@H]1[C@@H]2[C@@H](O)C[C@]2(C=O)[C@@H](C(=O)CO)CC[C@@H]12
- H2O (WATER; mnx:WATER), H2O, charge 0, SMILES [H]O[H]

The same reaction in each source database:
- Rhea 50792: 18-hydroxycorticosterone + 2 reduced [adrenodoxin] + O2 + 2 H(+) = aldosterone + 2 oxidized [adrenodoxin] + 2 H2O
